3-Methoxy-4-hydroxyphenylglycolaldehyde (cpd03313) in ModelSEED biochemistry

formula C9H10O4, charge 0, mass 182.0; SMILES COc1cc([C@@H](O)C=O)ccc1O; InChIKey VISAJVAPYPFKCL-QMMMGPOBSA-N

Synonyms: 3-methoxy 4-hydroxy mandelic aldehyde; 4-hydroxy-3-methoxymandelaldehyde; MOPEGAL

KEGG C05583; MetaCyc CPD-11876; BiGG 3m4hpga

Formed in:
- H2O + O2 + L-Normetanephrine => NH3 + H2O2 + 3-Methoxy-4-hydroxyphenylglycolaldehyde (rxn03345, EC 1.4.3.4)
- H2O + O2 + L-Metanephrine => H2O2 + Methanamine + 3-Methoxy-4-hydroxyphenylglycolaldehyde (rxn03346, EC 1.4.3.4)
- NAD + 3-Methoxy-4-hydroxyphenylethyleneglycol <=> NADH + H+ + 3-Methoxy-4-hydroxyphenylglycolaldehyde (rxn21217, EC 1.1.1.1)
Consumed in:
- H2O + NAD + 3-Methoxy-4-hydroxyphenylglycolaldehyde => NADH + 2 H+ + Vanillylmandelic acid (rxn03343, EC 1.2.1.3, 1.2.1.5)
- H2O + NADP + 3-Methoxy-4-hydroxyphenylglycolaldehyde => NADPH + 2 H+ + Vanillylmandelic acid (rxn03344, EC 1.2.1.5)